Kinetic measurements of one enzymatic reaction
Escherichia coli: phosphoenolpyruvate---glycerone phosphotransferase (EC 2.7.1.121), dhaK (P76015). Source: Phosphoenolpyruvate- and ATP-dependent dihydroxyacetone kinases: covalent substrate-binding and kinetic mechanism (PMID 15476397).
  forward direction

Reaction: Glyceraldehyde 3-phosphate + Dihydroxyacetone + DhaK <-> Enzyme-ligand complex (SABIO-RK)